MNXR194130: reaction in the MetaNetX namespace

Reaction: UDP (MNXM1102128) + losartan-1-N-beta-D-glucuronide (MNXM1114759) = UDP-alpha-D-glucuronate (MNXM1104890) + losartan (MNXM1108371)
Mass and charge balanced.

The same reaction in each source database:
- Rhea 63716: losartan + UDP-alpha-D-glucuronate = losartan-1-N-beta-D-glucuronide + UDP
